A biochemical reaction

Equation
Geranyl diphosphate <=> (-)-alpha-Pinene + Diphosphate

Compounds
Diphosphate (C00013, H4P2O7)
Geranyl diphosphate (C00341, C10H20O7P2)
(-)-alpha-Pinene (C06308, C10H16)

Substrate-product pairs
Geranyl diphosphate / (-)-alpha-Pinene (RC01465)

Pathways
Monoterpenoid biosynthesis (map00902)
Metabolic pathways (map01100)
Biosynthesis of secondary metabolites (map01110)

The reaction described above: geranyl-diphosphate diphosphate-lyase [cyclizing, (-)-alpha-pinene-forming]
KEGG reaction R05765

Enzymes
(-)-alpha-pinene synthase (EC 4.2.3.119)

Orthologs
(-)-alpha/(-)-beta-pinene synthase (AG3, K07384)

Cross-references
RHEA: 25491 25665
